Organism: Burkholderia ambifaria (strain ATCC BAA-244 / DSM 16087 / CCUG 44356 / LMG 19182 / AMMD) (Burkholderia cepacia (strain AMMD))

Member: Lipoprotein signal peptidase, gene lspA (Bamb_2560), UniProt Q0BCK7, EC 3.4.23.36
  Release of signal peptides from bacterial membrane prolipoproteins. Hydrolyzes -Xaa-Yaa-Zaa-|-(S,diacylglyceryl)Cys-, in which Xaa is hydrophobic (preferably Leu), and Yaa (Ala or Ser) and Zaa (Gly or Ala) have small, neutral side chains.
  Location: Cell inner membrane; Multi-pass membrane protein
  Function: This protein specifically catalyzes the removal of signal peptides from prolipoproteins.
  Evidence for the pathway: by sequence model

Pathway: lipoprotein biosynthesis (signal peptide cleavage) (protein modification) in Burkholderia ambifaria (strain ATCC BAA-244 / DSM 16087 / CCUG 44356 / LMG 19182 / AMMD) (Burkholderia cepacia (strain AMMD)).
